Disease: Parkinson disease
KEGG disease H00057
Category: Neurodegenerative disease

Parkinson disease (PD) is a progressive neurodegenerative movement disorder that results primarily from the death of dopaminergic (DA) neurons in the substantia nigra pars compacta (SNc). Both environmental factors and mutations in familial PD-linked genes such as SNCA, Parkin, DJ-1, PINK1 and LRRK2 are associated with PD pathogenesis. These pathogenic mutations and environmental factors are known to cause disease due to oxidative stress, intracellular Ca2+ homeostasis impairment, mitochondrial dysfunctions and altered protein handling compromising key roles of DA neuronal function and survival. The demise of DA neurons located in the SNc leads to a drop in the dopaminergic input to the striatum, which is hypothesized to impede movement by inducing hypo and hyper activity in striatal spiny projection neurons (SPNs) of the direct (dSPNs) and indirect (iSPNs) pathways in the basal ganglia, respectively.

Genes
- (PARK1/PARK4) SNCA (duplication, triplication) (synuclein alpha)
- (PARK2) PRKN (parkin RBR E3 ubiquitin protein ligase)
- (PARK5) UCHL1 (ubiquitin C-terminal hydrolase L1)
- (PARK6) PINK1 (PTEN induced kinase 1)
- (PARK7) PARK7 (Parkinsonism associated deglycase)
- (PARK8) LRRK2 (leucine rich repeat kinase 2)
- (PARK9) ATP13A2 (ATPase cation transporting 13A2)
- (PARK11) GIGYF2 (GRB10 interacting GYF protein 2)
- (PARK13) HTRA2 (HtrA serine peptidase 2)
- (PARK14) PLA2G6 (phospholipase A2 group VI)
- (PARK15) FBXO7 (F-box protein 7)
- (PARK17) VPS35 (VPS35 retromer complex component)
- (PARK18) EIF4G1 (eukaryotic translation initiation factor 4 gamma 1)
- (PARK19A/19B) DNAJC6 (DnaJ heat shock protein family (Hsp40) member C6)
- (PARK20) SYNJ1 (synaptojanin 1)
- (PARK22) CHCHD2 (coiled-coil-helix-coiled-coil-helix domain containing 2)
- (PARK23) VPS13C (vacuolar protein sorting 13 homolog C)
- (PARK24) PSAP (prosaposin)
- (PARK25) PTPA (protein phosphatase 2 phosphatase activator)
- (PARK26) RAB32 (RAB32, member RAS oncogene family)
- (PARK27) PSMF1 (proteasome inhibitor subunit 1)
- MAPT (microtubule associated protein tau)

Pathways
- Mitophagy - animal (hsa04137)

Networks
- Dopamine and serotonin metabolism (nt06028)
- Parkinson disease (nt06463)
- Pathways of neurodegeneration (nt06466)
- Unfolded protein response (nt06534)
- Efferocytosis (nt06535)
- Mitophagy (nt06536)
- Lysosome biogenesis (nt06550)
- Lysosome (nt06551)
- Integrated stress response (ISR) signaling pathway (nt06552)

Drugs
- Droxidopa
- Bromocriptine mesylate
- Apomorphine hydrochloride
- Levodopa
- Carbidopa hydrate and levodopa
- Carbidopa, levodopa and entacapone
- Amantadine hydrochloride
- Ropinirole hydrochloride
- Pramipexole dihydrochloride
- Rotigotine
- Selegiline hydrochloride
- Rasagiline mesylate
- Safinamide mesylate
- Tolcapone
- Entacapone
- Opicapone
- Istradefylline
- Pimavanserin tartrate
- Carbidopa

Disease pathway maps
- Parkinson disease (hsa05012)

Classification
- Human diseases in ICD-11 classification > 08 Diseases of the nervous system > Movement disorders > 8A00  Parkinsonism
- Pathway-based classification of diseases > Amino acid metabolism > nt06028  Dopamine and serotonin metabolism
- Pathway-based classification of diseases > Cellular processes > nt06534  Unfolded protein response
- Pathway-based classification of diseases > Cellular processes > nt06536  Mitophagy
- Pathway-based classification of diseases > Cellular processes > nt06535  Efferocytosis
- Pathway-based classification of diseases > Cellular processes > nt06550  Lysosome biogenesis
- Pathway-based classification of diseases > Cellular processes > nt06551  Lysosome
- Pathway-based classification of diseases > Cellular processes > nt06552  Integrated stress response (ISR) signaling pathway

Comment
- Disease class: synucleinopathy
- Affected region: substantia nigra, putamen, caudate nucleus, hypothalamus
- Microscopic lesion: Lewy bodies

Cross-references
- ICD-11: 8A00.0
- MeSH: D010300
- OMIM: 168600 168601 600116 605543 613643 605909 606324 607060 606693 607688 610297 612953 260300 614203 614251 615528 615530 616710 616840 619491 620482 620923 621693 619911

References
- Hardy J et al. The genetics of Parkinson's syndromes: a critical review. Curr Opin Genet Dev 19:254-65 (2009) doi:10.1016/j.gde.2009.03.008
- Klein C et al. Deciphering the role of heterozygous mutations in genes associated with parkinsonism. Lancet Neurol 6:652-62 (2007) PMID:17582365 [PARK2, PARK6, PARK8]
- Dodson MW and Guo M. Pink1, Parkin, DJ-1 and mitochondrial dysfunction in Parkinson's disease. Curr Opin Neurobiol 17:331-7 (2007) PMID:17499497 [PARK2, PARK6, PARK7]
- Abou-Sleiman PM et al. The role of pathogenic DJ-1 mutations in Parkinson's disease. Ann Neurol 54:283-6 (2003) PMID:12953260 [PARK7]
- Gitler AD et al. Alpha-synuclein is part of a diverse and highly conserved interaction network that includes PARK9 and manganese toxicity. Nat Genet 41:308-15 (2009) PMID:19182805 [PARK9]
- Lesage S and Brice A. Parkinson's disease: from monogenic forms to genetic susceptibility factors. Hum Mol Genet 18:R48-59 (2009) PMID:19297401 [PARK1-15]
- Hernandez DG et al. Genetics in Parkinson disease: Mendelian versus non-Mendelian inheritance. J Neurochem 139 Suppl 1:59-74 (2016) PMID:27090875 [PARK17 PARK18]
- Edvardson S et al. A deleterious mutation in DNAJC6 encoding the neuronal-specific clathrin-uncoating co-chaperone auxilin, is associated with juvenile  parkinsonism. PLoS One 7:e36458 (2012) PMID:22563501 [PARK19A]
- Olgiati S et al. DNAJC6 Mutations Associated With Early-Onset Parkinson's Disease. Ann Neurol 79:244-56 (2016) PMID:26528954 [PARK19B]
- Krebs CE et al. The Sac1 domain of SYNJ1 identified mutated in a family with early-onset progressive Parkinsonism with generalized seizures. Hum Mutat 34:1200-7 (2013) PMID:23804563 [PARK20]
- Funayama M et al. CHCHD2 mutations in autosomal dominant late-onset Parkinson's disease: a genome-wide linkage and sequencing study. Lancet Neurol 14:274-82 (2015) PMID:25662902 [PARK22]
- Lesage S et al. Loss of VPS13C Function in Autosomal-Recessive Parkinsonism Causes Mitochondrial Dysfunction and Increases PINK1/Parkin-Dependent Mitophagy. Am J Hum Genet 98:500-13 (2016) PMID:26942284 [PARK23]
- Oji Y et al. Variants in saposin D domain of prosaposin gene linked to Parkinson's disease. Brain 143:1190-1205 (2020) PMID:32201884 [PARK24]
- Fevga C et al. PTPA variants and impaired PP2A activity in early-onset parkinsonism with intellectual disability. Brain 146:1496-1510 (2023) PMID:36073231 [PARK25]
- Gustavsson EK et al. RAB32 Ser71Arg in autosomal dominant Parkinson's disease: linkage, association, and functional analyses. Lancet Neurol 23:603-614 (2024) PMID:38614108 [PARK26]
- Magrinelli F et al. Variants in the proteasome regulator PSMF1 cause a phenotypic spectrum from parkinsonism to perinatal lethality. Nat Commun 17:10.1038/s41467-026-71351-w (2026) PMID:41986367 [PARK27]
- Pastor P et al. Familial atypical progressive supranuclear palsy associated with homozigosity for the delN296 mutation in the tau gene. PMID:11220749 [MAPT]
